# T-box(Trp) regulon

Organism: Staphylococcus aureus subsp. aureus N315
Source: RegPrecise 3
Regulator type: RNA regulatory element
Size: 7 genes in 1 operons
Method: comparative genomics reconstruction; positions are relative to the first gene's start codon

Regulated operons:
- trpE-trpG-trpD-trpC-trpF-trpB-trpA. Element: AGAATTTTCTAAAGA... at -432 (score 70.6); TTTAGACAAAATGTA... at -228 (score 66.6). Genes: trpE (SA1199): Anthranilate synthase, aminase component (EC 4.1.3.27) # TrpAa; trpG (SA1200): Anthranilate synthase, amidotransferase component (EC 4.1.3.27) # TrpAb; trpD (SA1201): Anthranilate phosphoribosyltransferase (EC 2.4.2.18); trpC (SA1202): Indole-3-glycerol phosphate synthase (EC 4.1.1.48); trpF (SA1203): Phosphoribosylanthranilate isomerase (EC 5.3.1.24); trpB (SA1204): Tryptophan synthase beta chain (EC 4.2.1.20); trpA (SA1205): Tryptophan synthase alpha chain (EC 4.2.1.20).

Biological process: Amino acid metabolism
Effector: Trp-tRNA
Regulator family: RF00230
Regulog: T-box(Trp) - Staphylococcaceae
